CAPZB (Homo sapiens): relations recorded in Comparative Toxicogenomics Database
Pathway Commons computed the links between genes from records about chemicals. Many just mean that two genes share a chemical or a treatment in the cited papers.

CAPZB has its expression controlled by FGF2 [PMID 37664457].
CAPZB has its state changed by ALDH2 [PMID 20043646, 25263579]; APP [PMID 17964426, 20043646]; BGN [PMID 20043646, 35234341]; CP [PMID 12572680, 20043646]; OGA; OTUB1 [PMID 20043646, 35234341]; SLC10A1 [PMID 27129696, 32209977]; SLC7A11 [PMID 20043646, 35234341].
CAPZB is affected by 17beta-hydroxy-17-methylestra-4,9,11-trien-3-one [PMID 17152098]; 17beta-hydroxy-5alpha-androstan-3-one [PMID 29581250]; 2,3,7,8-tetrachlorodibenzodioxine [PMID 21296121]; 4,4'-sulfonyldiphenol [PMID 31601247]; 4-hydroxynon-2-enal; Aflatoxin B2 alpha [PMID 30157460]; Arsenic Trioxide [PMID 12852829]; Bisphenol B [PMID 34186270]; CGP 52608 [PMID 28238834]; Mercury [PMID 19937285]; Selenium [PMID 19244175]; Vitamin E [PMID 19244175]; aflatoxin B1 [PMID 27153756]; all-trans-retinoic acid [PMID 33167477]; benzo[a]pyrene [PMID 27901495, 30157460, 32717239]; benzo[e]pyrene [PMID 30157460]; bisphenol A [PMID 29275510, 30248606, 33221593, 37567409]; cadmium dichloride [PMID 24527689]; cisplatin [PMID 27392435]; cocaine [PMID 12629581]; copper(II) oxide [PMID 25470785]; doxorubicin [PMID 29803840]; enzyme inhibitor [PMID 23301498]; ethanol [PMID 20621659]; fluorescein 5-isothiocyanate.
CAPZB is affected by formaldehyde [PMID 27905399]; fulvestrant [PMID 31601247]; ivermectin [PMID 32959892]; methapyrilene [PMID 30157460]; methyl methanesulfonate [PMID 23649840]; ochratoxin A [PMID 29098329]; ribonucleotide; temozolomide [PMID 31758290]; valproic acid [PMID 23179753].
CAPZB is in a complex with RORA.